Reaction: diphosphate (MNXM11) + AMP (MNXM728294) + L-Glutamyl-tRNA-Glu (MNXM731037) = ATP (MNXM3) + L-glutamate (MNXM741173)
Not balanced or not checked.
Compounds:
- diphosphate (MNXM11; chebi:33019), HO7P2, charge -3, SMILES [H]OP(=O)([O-])OP(=O)([O-])[O-]
- AMP (MNXM728294; chebi:456215), C10H12N5O7P, charge -2, SMILES NC1=NC=NC2=C1N=CN2[C@@H]1O[C@H](COP(=O)([O-])[O-])[C@@H](O)[C@H]1O
- L-Glutamyl-tRNA-Glu (MNXM731037; seedM:cpd12227)
- ATP (MNXM3; chebi:30616), C10H12N5O13P3, charge -4, SMILES NC1=NC=NC2=C1N=CN2[C@@H]1O[C@H](COP(=O)([O-])OP(=O)([O-])OP(=O)([O-])[O-])[C@@H](O)[C@H]1O
- L-glutamate (MNXM741173; chebi:29985), C5H8NO4, charge -1, SMILES [NH3+][C@@H](CCC(=O)[O-])C(=O)[O-]

The same reaction in each source database:
- ModelSEED: ATP + L-Glutamate = PPi + AMP + L-Glutamyl-tRNA-Glu

Names: Glutamyl-tRNA synthetase, mitochondrial; Glutamyl-tRNA synthetase; Glutamyl-tRNA synthetase,; MSE1; Glutamyl-tRNA synthetase, cytoplasmic; YGL245W

Source identifiers: ModelSEED rxn13032, ModelSEED rxn39068
MetaNetX MNXR137298
